Putrescine degradation in Cronobacter sakazakii (strain ATCC BAA-894) (Enterobacter sakazakii)

Class: Amine and polyamine degradation

Sub-pathway: 4-aminobutanal from putrescine (transaminase route)
Step 1 of 1: Putrescine aminotransferase, gene patA (ESA_03492), UniProt A7MIU0, EC 2.6.1.82, 2.6.1.29
  an alkane-alpha,omega-diamine + 2-oxoglutarate => an omega-aminoaldehyde + L-glutamate [RHEA:18217]
  putrescine + 2-oxoglutarate => 1-pyrroline + L-glutamate + H2O [RHEA:12268]
  cadaverine + 2-oxoglutarate => 5-aminopentanal + L-glutamate [RHEA:61624]
  Cofactors: pyridoxal 5'-phosphate
  Evidence for the pathway: by sequence model
